Curated chemical-gene interactions, Comparative Toxicogenomics Database
Organism: Mus musculus

The compound results in increased phosphorylation of protein:
- Mapk1, Mapk3 (PMID 16954126)

Interactions in context:
- norbinaltorphimine inhibits the reaction [the compound results in increased phosphorylation of MAPK1 protein] (PMID 16954126)
- norbinaltorphimine inhibits the reaction [the compound results in increased phosphorylation of MAPK3 protein] (PMID 16954126)

Compound: U 69593 (MeSH C045444)
